LY 266500
Mus musculus, Comparative Toxicogenomics Database, MeSH C121455

Effects on cell and tissue processes:
- LY 266500 inhibits the reaction [carboxyatractyloside results in decreased positive regulation of mitochondrial depolarization], in Mitochondria, Liver (PMID 26358042)
